A drug

## Properties
* Formula: C6472H9946N1714O2024S44
* Exact mass: 145469.5749
* Mol weight: 145559.43
* Type: Peptide Monoclonal antibody
* Sequence: (Heavy chain) QVQLVESGGG VVQPGRSLRL SCAASGFTFS SYGMSWVRQA PGKGLEWVAT ISSGGSYTYY PDSVKGRFTI SRDNSKNTLY LQMNSLRAED TAVYYCARHP IYYTYDDTMD YWGQGTTVTV SSASTKGPSV FPLAPSSKST SGGTAALGCL VKDYFPEPVT VSWNSGALTS GVHTFPAVLQ SSGLYSLSSV VTVPSSSLGT QTYICNVNHK PSNTKVDKKV EPKSCDKTHT CPPCPAPELL GGPSVFLFPP KPKDTLMISR TPEVTCVVVD VSHEDPEVKF NWYVDGVEVH NAKTKPREEQ YNSTYRVVSV LTVLHQDWLN GKEYKCKVSN KALPAPIEKT ISKAKGQPRE PQVYTLPPSR EEMTKNQVSL TCLVKGFYPS DIAVEWESNG QPENNYKTTP PVLDSDGSFF LYSKLTVDKS RWQQGNVFSC SVMHEALHNH YTQKSLSLSP G (Light chain) EIVLTQSPGT LSLSPGERAT LSCSASSSVS SGNFHWYQQK PGLAPRLLIY RTSNLASGIP ARFSGSGSGT DFTLTISSLE PEDFAVYYCQ QWSGYPWTFG GGTKLEIKRT VAAPSVFIFP PSDEQLKSGT ASVVCLLNNF YPREAKVQWK VDNALQSGNS QESVTEQDSK DSTYSLSSTL TLSKADYEKH KVYACEVTHQ GLSSPVTKSF NRGEC (Disulfide bridge: H22-H96, H149-H205, H225-L215, H231-H'231, H234-H'234, H266-H326, H372-H430, H'22-H'96, H'149-H'205, H'225-L'215, H'266-H'326, H'372-H'430, L23-L89, L135-L195, L'23-L'89, L'135-L'195)

## Efficacy
* Antineoplastic, Anti-AXL antibody

## Targets
* AXL

The drug described above: Mipasetamab (USAN/INN)
KEGG drug D12279

## Classification
* Target-based classification of drugs > Protein kinases > Receptor tyrosine kinases (RTK) > AXL family > AXL

## Comment
* Treatment of solid tumors

## Cross-references
* CAS: 2361055-48-1
* PubChem: 497620692
